Polypeptide chain elongation in Ricinus communis (Castor bean)

Class: Protein biosynthesis

Member: Elongation factor Ts, mitochondrial, gene EFTS, UniProt B9SEZ6
  Location: Mitochondrion matrix
  Function: Associates with the EF-Tu.GDP complex and induces the exchange of GDP to GTP. It remains bound to the aminoacyl-tRNA.EF-Tu.GTP complex up to the GTP hydrolysis stage on the ribosome. Participates in mitochondrial translation.
  Evidence for the pathway: by similarity
